# Transferred to 1.14.14.9
EC 1.14.13.3
Class: Oxidoreductases > Acting on paired donors, with incorporation or reduction of molecular oxygen > With NADH or NADPH as one donor, and incorporation of one atom of oxygen into the other donor

## Comment
- Transferred entry: 4-hydroxyphenylacetate 3-monooxygenase. Now EC 1.14.14.9, 4-hydroxyphenylacetate 3-monooxygenase.

## History
- EC 1.14.13.3 created 1972, deleted 2011
